Pregna-4,9(11)-diene-3,20-dione (cpd02527) in ModelSEED biochemistry

formula C21H28O2, charge 0, mass 312.0; SMILES CC(=O)C1CCC2C3CC=C4CC(=O)CC[C@]4(C)C3=CC[C@]12C; InChIKey BTCIPTHZJBJLCE-GAYSYORFSA-N

KEGG C04084; MetaCyc PREGNA-4911-DIENE-320-DIONE

Consumed in:
- O2 + Pregna-4,9(11)-diene-3,20-dione + AH2 <=> H2O + 9,11alpha-Epoxypregn-4-ene-3,20-dione + A (rxn06676, EC 1.14.99.24)
- O2 + Pregna-4,9(11)-diene-3,20-dione + Donor-H2 <=> H2O + 9,11alpha-Epoxypregn-4-ene-3,20-dione + Acceptor (rxn27217, EC 1.14.99.24)